Pathway figure: Conditions of sodium nitrite poisoning—activation of the second metabolic pathway dependent on NADPH-methemoglobin reductase (blue arrow)
Paper: Double Fatal Sodium Nitrite Poisoning—Double Homicide, Extended Suicide, or Suicide and Accident?. Anna Smędra, et al. Int J Mol Sci. 2026 Jan;27(1). PMC12785428, F2

Caption: Conditions of sodium nitrite poisoning—activation of the second metabolic pathway dependent on NADPH-methemoglobin reductase (blue arrow). The physiological pathway (green arrow) is overwhelmed, thus ineffective
